ERK cascade ( Insulin receptor signaling (Mammal) )

Organism: Homo sapiens
Source: INOH (Pathway Commons 12) MI0034460

References, PMID: 18562239, 17988211, 16998536

Steps in order:

Reaction 1: Phosphorylation reaction
Reaction: MEK1/2(MKK1/2) → MEK1/2(MKK1/2)_p {phosphorylated}
Compartment: cytosol
Enzyme or catalyst: Raf_p_act {phosphorylated at 621}
Where:
  MEK1/2(MKK1/2): any of MAP2K2, MAP2K1
  MEK1/2(MKK1/2)_p: any of MAP2K2, MAP2K1
  Raf_p_act: any of RAF1, BRAF, ARAF
References, PMID: 17988211
Followed by: step 2

Reaction 2: Phosphorylation reaction
Reaction: ERK1/2 → ERK1/2_p {phosphorylated}
Compartment: cytosol
Enzyme or catalyst: MEK1/2(MKK1/2)_p {phosphorylated}
Where:
  ERK1/2: any of MAPK3, MAPK1
  ERK1/2_p: any of MAPK3, MAPK1
References, PMID: 17988211
Followed by: step 3

Reaction 3: Translocation
Reaction: ERK1/2_p {phosphorylated} [cytosol] → ERK1/2_p {phosphorylated} [nucleus]
References, PMID: 18562239
Followed by: step 4

Reaction 4: Phosphorylation reaction
Reaction: ELK-1 → ELK-1_p {phosphorylated}
Compartment: nucleus
Enzyme or catalyst: ERK1/2_p {phosphorylated}
Where:
  ELK-1: any of ELK1
  ELK-1_p: any of ELK1
References, PMID: 16998536, 17988211

Participating genes (8): ARAF, BRAF, ELK1, MAP2K1, MAP2K2, MAPK1, MAPK3, RAF1